6-hydroxymethyl-dihydropterin diphosphate biosynthesis I

Source: MetaCyc pathway diagram

Processes:
1. GTP + H2O => 7,8-dihydroneopterin 3'-triphosphate + H+ + formate
   catalysed by: GTP cyclohydrolase I (inhibited by Mg2+, Ca2+, Mn2+); MtrA; FolE (needs or is activated by Zn2+, K+) (inhibited by GDP, dTTP, dGTP, (6R)-tetrahydrobiopterin, phosphate, ADP, UTP, ATP, guanosine tetraphosphate); GTP cyclohydrolase I; GTP cyclohydrolase I (inhibited by GTP)
2. 7,8-dihydroneopterin 3'-triphosphate + H2O => diphosphate + H+ + 7,8-dihydroneopterin 3'-phosphate
   catalysed by: FolQ (needs or is activated by Mg2+); NudB (needs or is activated by Mg2+) (inhibited by diphosphate, 7,8-dihydroneopterin 3'-phosphate, dTTP); AT1G68760
3. 7,8-dihydroneopterin 3'-phosphate + H2O => 7,8-dihydroneopterin + phosphate
4. 7,8-dihydroneopterin <=> 6-(hydroxymethyl)-7,8-dihydropterin + glycolaldehyde
   catalysed by: dihydroneopterin aldolase; FolB; At3g11750; MptD
5. 6-(hydroxymethyl)-7,8-dihydropterin + ATP => AMP + (7,8-dihydropterin-6-yl)methyl diphosphate + H+
   catalysed by: MptE; FolK; CT_613; dihydropterin pyrophosphokinase/dihydropteroate synthase (needs or is activated by Mg2+) (inhibited by 7,8-dihydropteroate, EDTA)

Identifier: PWY-6147
